A KEGG ortholog group

Functional classification:
  KEGG Orthology (KO) > Brite Hierarchies > Protein families: signaling and cellular processes > Secretion system
  Secretion system > Type IV secretion system > Icm/Dot secretion system protein

This ortholog is intracellular multiplication protein IcmD.
KEGG ortholog K12208
Symbol: icmD, dotP

Cross-references:
  TC: 3.A.7.9.1
